Organism: Escherichia coli O81 (strain ED1a)

Sub-pathway: D-xylulose 5-phosphate from L-ascorbate
Step 1 of 4: Probable L-ascorbate-6-phosphate lactonase UlaG, gene ulaG (ECED1_4979), UniProt B7MSL1, EC 3.1.1.-
  L-ascorbate 6-phosphate + H2O = 3-dehydro-L-gulonate 6-phosphate [RHEA:28803]
  Cofactors: a divalent metal cation
  Location: Cytoplasm
  Evidence for the pathway: by sequence model
Step 2 of 4: 3-keto-L-gulonate-6-phosphate decarboxylase UlaD, gene ulaD (ECED1_4983), UniProt B7MT10, EC 4.1.1.85
  3-dehydro-L-gulonate 6-phosphate + H(+) = L-xylulose 5-phosphate + CO2 [RHEA:14353]
  Cofactors: Mg(2+)
  Evidence for the pathway: by sequence model
Step 4 of 4: L-ribulose-5-phosphate 4-epimerase UlaF, gene ulaF (ECED1_5048), UniProt B7MSS8, EC 5.1.3.4
  L-ribulose 5-phosphate = D-xylulose 5-phosphate [RHEA:22368]
  Cofactors: Zn(2+)
  Evidence for the pathway: by sequence model

Pathway: L-ascorbate degradation (cofactor degradation) in Escherichia coli O81 (strain ED1a).
